Curated model of A. baumannii AB5075 (BioModels MODEL2406250009): Atrazine degradation
Organism: Acinetobacter baumannii AB5075
1 reaction and 7 genes.
The model assigns no subsystems; reactions are grouped by the KEGG pathway of their KEGG reaction, so a group may be only a fragment of its pathway.

reaction | equation | compartment | EC | gene rule | PMID
Urease | 2 H+ + H2O + Urea → CO2 + 2 Ammonium | cytosol | 3.5.1.5 | (ABUW_2882 and ABUW_2883) or ABUW_2880 or (ABUW_2884 and ABUW_2882 and ABUW_2880 and ABUW_2879 and ABUW_2881 and ABUW_2883 and ABUW_2885) | -